Relations of Homo sapiens LINC00513 in Comparative Toxicogenomics Database, through Pathway Commons

LINC00513 is affected by 17beta-estradiol [PMID 31614463]; aristolochic acid A [PMID 33212167]; cyclosporin A [PMID 27989131].